# Muscle cell-specific SWI/SNF ARID1A variant
Type: complex
Organism: Homo sapiens
Identifier: SIGNOR-C481
Members: ARID1A, ACTL6A, SMARCA2, ACTB, SMARCB1, SMARCD3, SMARCC2, DPF3, SMARCC1, SMARCD2, SMARCE1, SMARCD1

Targets:
1. Muscle cell-specific SWI/SNF ARID1A variant (complex) up-regulates Epigenetic_regulation (phenotype) (indirect). PMID 30397315